GcvR regulon
Pseudomonas putida KT2440, RegPrecise 3

Biological process: Glycine metabolism
Effector: Glycine
Regulator family: TyrR
Regulator locus tag: PP0997
Regulog: GcvR - Pseudomonadales
Regulator type: Transcription factor
Regulation mode: activator
Size: 4 genes in 1 operons
Method: comparative genomics reconstruction; positions are relative to the first gene's start codon

Regulated operons:
- gcvH-gcvP-sdaA-gcvT. Sites: ATGTATCGTTTTCGCTACGT at -266 (score 5.2); TCGTAGCGAAAACGATACAC at -247 (score 5.4); CTGTAACGATATCATTCCAC at -166 (score 5.7). Genes: gcvH (PP0989): Glycine cleavage system H protein; gcvP (PP0988): Glycine dehydrogenase [decarboxylating] (glycine cleavage system P protein) (EC 1.4.4.2); sdaA (PP0987): L-serine dehydratase (EC 4.3.1.17); gcvT (PP0986): Aminomethyltransferase (glycine cleavage system T protein) (EC 2.1.2.10).
